Curated chemical-gene interactions, Comparative Toxicogenomics Database
Organism: Mus musculus

The compound results in increased expression of protein:
- Cyp2c23, Ephx2 (PMID 30753204)

The compound affects the expression of mRNA:
- REN (PMID 14504926)

The compound results in decreased expression of mRNA:
- REN (PMID 21424707)

The compound deficiency results in increased phosphorylation of protein:
- Slc12a3 (PMID 22949526)

Interactions in context:
- [AGTR1A co-treated with the compound] results in decreased expression of REN mRNA (PMID 21424707)
- ALOX15 protein affects the susceptibility to [Desoxycorticosterone Acetate co-treated with the compound] (PMID 22467300)
- CYBB protein affects the susceptibility to [Desoxycorticosterone Acetate co-treated with the compound] (PMID 21368743)
- LEPR gene mutant form results in increased susceptibility to the compound (PMID 22949526)
- LEPR gene mutant form results in increased susceptibility to the compound deficiency (PMID 22949526)
- NCF1 protein affects the susceptibility to [Desoxycorticosterone Acetate co-treated with the compound] (PMID 21368743)
- NPPA protein affects the susceptibility to the compound (PMID 7839143)
- [Eplerenone co-treated with the compound] results in decreased phosphorylation of OXSR1 protein (PMID 22949526)
- the compound deficiency affects the reaction [[PER2 protein co-treated with PER1 protein co-treated with PER3 protein] affects the expression of REN mRNA] (PMID 26781276)
- the compound deficiency affects the reaction [[PER2 protein co-treated with PER1 protein co-treated with PER3 protein] affects the expression of REN protein] (PMID 26781276)
- PPARA protein affects the susceptibility to [the compound co-treated with Desoxycorticosterone] (PMID 16054168)
- SGK1 gene affects the susceptibility to [Fructose co-treated with the compound] (PMID 16284089)
- [Eplerenone co-treated with the compound] results in decreased phosphorylation of SLC12A3 protein (PMID 22949526)
- [Eplerenone co-treated with the compound] results in decreased phosphorylation of STK39 protein (PMID 22949526)

Effects on cell and tissue processes:
- the compound results in increased lipid oxidation, in Urine (PMID 30753204)
- [the compound results in increased lipid oxidation] which results in increased abundance of Thiobarbituric Acid Reactive Substances, in Urine (PMID 30753204)
- NPPA gene mutant form results in increased susceptibility to [the compound affects positive regulation of blood pressure], in Arteries (PMID 7839143)
- the compound affects positive regulation of blood pressure, in Arteries (PMID 7839143)
- [Desoxycorticosterone Acetate co-treated with the compound] results in increased reactive oxygen species biosynthetic process, in Kidney, Mitochondria (PMID 21368743)
- Rotenone inhibits the reaction [[Desoxycorticosterone Acetate co-treated with the compound] results in increased reactive oxygen species biosynthetic process], in Kidney, Mitochondria (PMID 21368743)
- ADRA2B protein promotes the reaction [Particulate Matter promotes the reaction [the compound affects regulation of blood pressure]], in Blood (PMID 30812033)
- ADRA2B protein promotes the reaction [the compound affects regulation of blood pressure], in Blood (PMID 30812033)
- Capsaicin inhibits the reaction [the compound results in increased regulation of blood pressure], in Cardiovascular System (PMID 21246380)
- Clofibrate inhibits the reaction [[the compound co-treated with Desoxycorticosterone] results in increased regulation of blood pressure], in Cardiovascular System (PMID 18596730)
- [Clofibrate inhibits the reaction [[the compound co-treated with Desoxycorticosterone] results in increased regulation of blood pressure]] which results in increased abundance of 20-hydroxy-5,8,11,14-eicosatetraenoic acid, in Cardiovascular System (PMID 18596730)
- Losartan affects the reaction [PER2 protein affects the reaction [the compound deficiency affects regulation of blood pressure]] (PMID 26781276)
- Losartan affects the reaction [the compound deficiency affects regulation of blood pressure] (PMID 26781276)
- Particulate Matter promotes the reaction [the compound affects regulation of blood pressure], in Blood (PMID 30812033)
- PER2 protein affects the reaction [the compound deficiency affects regulation of blood pressure] (PMID 26781276)
- PPARA mutant form inhibits the reaction [Clofibrate inhibits the reaction [[the compound co-treated with Desoxycorticosterone] results in increased regulation of blood pressure]], in Cardiovascular System (PMID 18596730)
- the compound affects regulation of blood pressure, in Blood (PMID 30812033)
- [the compound co-treated with Desoxycorticosterone] results in increased regulation of blood pressure, in Cardiovascular System (PMID 18596730)
- the compound deficiency affects regulation of blood pressure (PMID 26781276)
- the compound inhibits the reaction [PTGER2 mutant form results in decreased regulation of blood pressure], in Cardiovascular System (PMID 10359563)
- the compound results in increased regulation of blood pressure, in Cardiovascular System (PMID 21246380)
- Capsaicin inhibits the reaction [the compound results in increased response to oxidative stress], in Mesenteric Arteries (PMID 21246380)
- the compound results in increased response to oxidative stress, in Mesenteric Arteries (PMID 21246380)

Compound: Sodium Chloride, Dietary (MeSH D017673)
